Pathway figure: Effect of Space Travel on Bone Metabolism: Considerations on Today’s Major Challenges and Advances in Pharmacology
Paper: The Effect of Space Travel on Bone Metabolism: Considerations on Today’s Major Challenges and Advances in Pharmacology. Shirley Genah, et al. Int J Mol Sci. 2021 May;22(9):4585. PMC8123809, F1
Text mining of the figure suggests these Homo sapiens genes: CTNNB1, RUNX2, BMP4, BMP2

Caption: Molecular mechanism underlying melatonin’s anabolic effect on bone density. Melatonin binding to its G-protein coupled receptor (MT2R), located on the cell membrane of hMSCs and pre-osteoblasts, induces a signaling cascade that leads to the phosphorylation of MEK and ERK1/2 and, favoring (green arrows) cell proliferation and the upregulation of factors involved in cell differentiation via Wnt/β-catenin signaling pathway. The factors involved in controlling the bone formation and osteoblasts and osteocyte differentiation from precursor cell lines are bone morphogenetic proteins 2 and 4 (BMPs), runt-related transcription factor 2 (Runx2) and osteocalcin (OCN).
